Rny3 (MGI:MGI:107304)
GO-CAM causal activity model. Organism: Mus musculus.

Annotated activities:
- Rny3 acts causally upstream of or within DNA replication initiation [mutant phenotype: PMID 19657016]
- Rny3 acts causally upstream of or within nuclear DNA replication [mutant phenotype: PMID 19657016]